Enzyme: Transferred to 7.2.1.4
EC 2.1.1.86
Class: Transferases > Transferring one-carbon groups > Methyltransferases

Comment:
  Transferred entry: tetrahydromethanopterin S-methyltransferase. Now EC 7.2.1.4, tetrahydromethanopterin S-methyltransferase

History:
  EC 2.1.1.86 created 1989, modified 2000, modified 2017, deleted 2024
